Reaction catalysed:
- L-homocysteine + L-serine = L,L-cystathionine + H2O
Rhea reactions: L-homocysteine + L-serine = L,L-cystathionine + H2O (RHEA:10112)
Cofactors recorded on its proteins: pyridoxal 5'-phosphate (13)
Pathways recorded on its proteins:
- Amino-acid biosynthesis; L-cysteine biosynthesis; L-cysteine from L-homocysteine and L-serine (12)
- Amino-acid biosynthesis; L-cysteine biosynthesis; L-cysteine from L-serine (1)

Swiss-Prot proteins (13 in 12 organisms):
- Aeropyrum pernix (strain ATCC 700893 / DSM 11879 / JCM 9820 / NBRC 100138 / K1): cysO (Q9YBL2)
- Apis mellifera (Honeybee): CBS (Q2V0C9)
- Caenorhabditis elegans: cbs-1 (G5EFH8), cbs-2 (Q9N4K2)
- Dictyostelium discoideum (Social amoeba): cysB (P46794)
- Homo sapiens (Human): CBS (P35520)
- Macaca fascicularis (Crab-eating macaque) (Cynomolgus monkey): CBS (Q58H57)
- Mus musculus (Mouse): Cbs (Q91WT9)
- Mycobacterium tuberculosis (strain ATCC 25618 / H37Rv): cbs (P9WP51)
- Mycobacterium tuberculosis (strain CDC 1551 / Oshkosh): cbs (P9WP50)
- Oryctolagus cuniculus (Rabbit): CBS (Q9N0V7)
- Rattus norvegicus (Rat): Cbs (P32232)
- Saccharomyces cerevisiae (strain ATCC 204508 / S288c) (Baker's yeast): CYS4 (P32582)

This is EC 4.2.1.22, cystathionine beta-synthase.
Other names: beta-thionase; methylcysteine synthase; serine sulfhydrase
Class: Lyases (EC 4.-.-.-) > Carbon-oxygen lyases (EC 4.2.-.-) > Hydro-lyases (EC 4.2.1.-)
Comments:
- A multifunctional enzyme: catalyzes beta-replacement reaction between L-serine, L-cysteine, cysteine thioethers or some other beta-substituted alpha-L-amino acids and a variety of mercaptans.
- Formerly EC 4.2.1.21.
